Pathway: alpha-ribazole biosynthesis
Organism: Pseudomonas fluorescens (strain ATCC BAA-477 / NRRL B-23932 / Pf-5)

Class: Nucleoside biosynthesis

Sub-pathway: alpha-ribazole from 5,6-dimethylbenzimidazole
Step 1 of 2: Nicotinate-nucleotide--dimethylbenzimidazole phosphoribosyltransferase, gene cobT (PFL_4424), UniProt Q4K8C1, EC 2.4.2.21
  5,6-dimethylbenzimidazole + nicotinate beta-D-ribonucleotide = alpha-ribazole 5'-phosphate + nicotinate + H(+) [RHEA:11196]
  Evidence for the pathway: by sequence model
